Organism: Shewanella loihica (strain ATCC BAA-1088 / PV-4)

Sub-pathway: L-tryptophan from chorismate
Step 2 of 5: Anthranilate phosphoribosyltransferase, gene trpD (Shew_2253), UniProt A3QF71, EC 2.4.2.18
  N-(5-phospho-beta-D-ribosyl)anthranilate + diphosphate = 5-phospho-alpha-D-ribose 1-diphosphate + anthranilate [RHEA:11768]
  Cofactors: Mg(2+)
  Evidence for the pathway: by sequence model
Step 5 of 5: Tryptophan synthase beta chain, gene trpB (Shew_2255), UniProt A3QF73, EC 4.2.1.20
  (1S,2R)-1-C-(indol-3-yl)glycerol 3-phosphate + L-serine = D-glyceraldehyde 3-phosphate + L-tryptophan + H2O [RHEA:10532]
  Cofactors: pyridoxal 5'-phosphate
  Evidence for the pathway: by sequence model

Pathway: L-tryptophan biosynthesis (amino-acid biosynthesis) in Shewanella loihica (strain ATCC BAA-1088 / PV-4).
